Ortholog: Arf-GAP with Rho-GAP domain, ANK repeat and PH domain-containing protein 1
KEGG ortholog K18439
Symbol: ARAP1

Pathways:
* Endocytosis (map04144)

Functional classification:
* KEGG Orthology (KO) > Brite Hierarchies > Protein families: genetic information processing > Membrane trafficking
* Membrane trafficking > Endocytosis > Arf GTPases and associated proteins > Arf associated proteins
* Membrane trafficking > Endosome - Golgi transport > Arf GTPases and associated proteins > Arf GTPase associated proteins
* Membrane trafficking > Others > Rho GTPase associated proteins > Rho GTPase-activating proteins

Genes in model organisms:
* Homo sapiens (human): ARAP1
* Mus musculus (house mouse): Arap1
* Rattus norvegicus (rat): Arap1
* Danio rerio (zebrafish): LOC100005008, arap1, arap1a

References:
* Miura K et al. ARAP1: a point of convergence for Arf and Rho signaling. Mol Cell 9:109-19 (2002) PMID:11804590
